Transcription factor: ph-p (polyhomeotic proximal)
Organism: Drosophila melanogaster
Source: DroID transcription factor to gene interactions

Targets from modENCODE-24-JAN-11 (1171):
128up, 14-3-3epsilon, abd-A, Abd-B, Ac13E, Acbp1, acj6, Ack-like, Acyp2, Afti, Agpat2, Akap200, al, Alh, alph, alpha-Est10, alphaTub84B, Ance-4, Anp, Ant2, Antp, AnxB9, aop, ap, AP-1sigma,
AP-2alpha, AP-2mu, Apc, Appl, ara, ArgRS-m, Arms, Art1, Art4, Arts, ash2, ast, Atet, Atg12, Atg17, ato, ATP6AP2, ATPsynC, ATPsynD, ATPsynE, Atu, Atx2, aux, Awh, Axn,
axo, Axud1, B-H1, B-H2, B4, Bacc, bai, ball, BBS8, bcd, bchs, Bdp1, ben, beta'COP, beta-PheRS, betaGlu, bi, bib, Bicra, bif, bigmax, Bin1, Bka, bmm, bocks,
bonsai, bowl, Brd8, Bsg, bsh, btd, Btk, btsz, Bub1, Buffy, bun, bwa, Bx, by, c(2)M, c(3)G, C15, ca, CaBP1, cad, Cam, Cap-H2, Caper, caup, cav,
Cbp20, cbt, Ccdc114, CCDC53, Cchl, Ccm3, CCT1, CCT7, Cdc2rk, Cdc42, Cdep, cdi, Cdk2, Cdk9, Cerk, CG10005, CG10011, CG10055, CG10098, CG10405, CG1074, CG10903, CG10916, CG10936, CG10973,
CG11018, CG11030, CG11034, CG1105, CG11052, CG11069, CG11085, CG11089, CG11106, CG11112, CG1116, CG11168, CG11333, CG11334, CG11369, CG11438, CG11504, CG11596, CG11779, CG11790, CG11839, CG11857, CG11927, CG11964, CG11970,
CG11975, CG11986, CG12054, CG12213, CG12541, CG12581, CG12723, CG12782, CG12811, CG12920, CG12935, CG12948, CG12995, CG13012, CG13097, CG13101, CG13192, CG13193, CG13247, CG13258, CG13398, CG13438, CG13526, CG13527, CG1354,
CG13562, CG13603, CG13609, CG13630, CG13692, CG13996, CG14082, CG14204, CG14218, CG14223, CG14257, CG14434, CG14439, CG14488, CG14683, CG14803, CG14903, CG1504, CG15155, CG15169, CG15239, CG15347, CG15356, CG15362, CG15412,
CG15525, CG15629, CG15674, CG15814, CG15879, CG15905, CG16898, CG16903, CG17002, CG17078, CG17219, CG17329, CG17717, CG17734, CG17746, CG17786, CG17816, CG17834, CG17985, CG18223, CG18278, CG18417, CG18508, CG18547, CG18549,
CG18731, CG18766, CG18809, CG1910, CG1951, CG1965, CG2003, CG2182, CG2211, CG2246, CG2269, CG2747, CG2901, CG2991, CG2993, CG30036, CG30037, CG30059, CG3009, CG30160, CG30268, CG30289, CG30484, CG30491, CG3062,
CG31021, CG31038, CG3104, CG31121, CG31122, CG31125, CG31141, CG31211, CG31224, CG31275, CG31381, CG31522, CG31523, CG3168, CG31688, CG31776, CG31922, CG31960, CG32081, CG3223, CG32269, CG32270, CG32280, CG32388, CG32473,
CG32483, CG32532, CG32563, CG32713, CG32718, CG32755, CG33111, CG33120, CG33172, CG33203, CG3337, CG33454, CG33635, CG33669, CG33752, CG33912, CG33914, CG33932, CG34126, CG34132, CG34164, CG34179, CG34225, CG34227, CG34242,
CG34398, CG3505, CG3529, CG3652, CG3744, CG3817, CG42304, CG42306, CG42488, CG42542, CG42788, CG4293, CG4318, CG4332, CG4338, CG43980, CG44325, CG4496, CG4565, CG4572, CG4598, CG4686, CG4712, CG4716, CG4751,
CG4766, CG4820, CG4970, CG5013, CG5116, CG5149, CG5214, CG5276, CG5355, CG5500, CG5611, CG5645, CG5664, CG5715, CG5783, CG5793, CG5815, CG5823, CG5828, CG5835, CG5885, CG5902, CG5916, CG5986, CG6006,
CG6041, CG6051, CG6094, CG6136, CG6325, CG6565, CG6574, CG6650, CG6665, CG6695, CG6749, CG6788, CG6791, CG6839, CG6845, CG6959, CG7029, CG7071, CG7102, CG7156, CG7202, CG7218, CG7519, CG7564, CG7565,
CG7739, CG7878, CG7896, CG7943, CG7987, CG8031, CG8043, CG8170, CG8176, CG8299, CG8312, CG8526, CG8642, CG8892, CG9171, CG9302, CG9328, CG9393, CG9399, CG9467, CG9662, CG9676, CG9752, CG9815, CG9855,
CG9932, CG9988, CheA29a, chic, ci, cic, Cisd2, Cka, CLIP-190, Clp, cnc, cno, colt, comm, comm3, Cont, Cortactin, corto, COX6B, Cp190, Cp7Fa, Cpr5C, CR11023, CR31958, CR32821,
crb, Creld, croc, crol, CSN6, CSN8, CstF64, csw, CtBP, Cul5, CycG, Cyp317a1, Cyp4ad1, Cyp4ae1, Cyp4d1, Cyp4d14, Cyp4d2, Cyp4e2, Cyp6a19, Cyp6a23, D, D2hgdh, dac, Dad, dan,
danr, Daxx, dbe, dbr, DCAF12, dco, Der-1, Det, Dfd, Dhc62B, Dhit, disco, dj-1beta, Dlg5, Dll, dmrt99B, DnaJ-H, dnr1, Doa, Doc1, Doc2, Doc3, Dph4, dpp, dpr16,
dpy, Dr, Dref, Drgx, drm, Drsl1, Drsl6, dsf, dsx, Duba, dve, dysf, E(spl)m3-HLH, E(var)3-9, e(y)3, E2f1, E5, eas, ebi, EbpII, eEF1gamma, eff, eg, Egfr, eIF1A,
eIF3a, eIF4A, eIF4E6, eIF4G2, Eip74EF, elB, Elk, elm, EloB, EMC1, ems, en, endos, Enoph, Epg5, Epp, Ercc1, erm, Es2, Ets21C, Ets65A, Ets98B, eve, exex, ey,
eya, eyg, Fancm, Fatp1, FBgn0000409, FBgn0000497, FBgn0001981, FBgn0004009, FBgn0005630, FBgn0015324, FBgn0022772, FBgn0025683, FBgn0026753, FBgn0029173, FBgn0031464, FBgn0031912, FBgn0038035, FBgn0038341, FBgn0050034, FBgn0052226, FBgn0086899, FBgn0259704, FBgn0259705, FBgn0261014, FBgn0261613,
FBgn0262735, FBgn0262742, FBgn0283462, Fbxl7, fd102C, fd59A, fd96Cb, feo, Fer1HCH, Fer2LCH, fkh, flfl, frj, fru, fs(2)ltoPP43, ftz-f1, Fur1, fz4, Gad1, Gadd45, galectin, gb, GC1, Gclc, gcm,
gcm2, Gdap2, Gdi, Gfat2, gfzf, Gint3, gish, gl, GlnRS, glob1, GluProRS, Glut4EF, Glyp, Gpdh1, grh, Grip, GrlHz, grn, gro, gsb, gsb-n, Gsc, Gss1, gt, gudu,
GV1, H, H15, H2.0, Had2, Hat1, hbn, Hcs, HDAC3, Hel25E, HemK2, heph, Herp, Hexo2, Hey, HGTX, hh, HINT1, HIP-R, His2Av, hkb, HLH3B, Hmbs, HmgZ, Hmu,
Hmx, Hnf4, homer, how, Hph, hppy, Hr3, Hrb27C, hth, htk, hwt, Ibf1, Ibf2, IKKbeta, Ilp6, Iml1, ImpE3, ind, inv, Invadolysin, Inx3, IPIP, Ir56d, Ire1, ITP,
jagn, jar, JhI-21, jigr1, jim, JMJD6, jumu, jvl, Kal1, Kap-alpha3, Karybeta3, Kat60, kat80, kay, Kcmf1, Kdm2, Kdm3, Keap1, kibra, kis, Klp31E, klu, kn, kni, Kpc1,
KrT95D, kuk, kuz, l(2)34Fd, l(2)gd1, l(2)k05819, l(2)k09913, l(3)07882, l(3)L1231, lab, Lam, lap, larp, lbe, lbl, lbm, Lcp65Ad, lectin-22C, lectin-46Ca, lilli, Lim1, Liprin-alpha, List, Lk6, Lmx1a,
lncRNA:CR13130, lncRNA:CR32111, loco, lost, LpR2, Lrr47, LysX, lz, m-cup, mab-21, mAcon1, Madm, mael, mag, mask, Mat89Ba, mbc, Mbs, Mcm5, Mcr, Med, MED27, MED7, Mef2, mei-41,
Men-b, meru, Mettl3, MFS3, Mgat2, Mic26-27, MICU3, mid, milt, Miro, mirr, Mitofilin, Mkk4, Mms19, mnb, Mo25, Moca-cyp, mod(mdg4), moody, mor, mri, Mrm2, mRpL10, mRpL14, mRpL32,
mRpL35, mRpL47, mRpL55, mRpS18B, mrt, ms(3)K81, msb1l, msi, Msp300, MTA1-like, mthl5, Mtl, Mtr4, mts, mtt, Mur18B, mura, mute, Muted, Mvl, mxt, Myo31DF, Myo61F, Naa40, nanos,
ncd, Ncoa6, ND-42, ND-B14.5A, ND-B17, ND-B8, Ndf, Nedd8, Nelf-A, Nepl8, nero, Neto, neur, Nin, nito, Nle, Nlp, Nmd3, Nmnat, noc, noi, Npc1a, Nph, nrv1, nrv2,
nsl1, nsr, NTPase, nub, nuf, numb, Nup58, Nup93-2, Nup98-96, Obp83g, Obsc, oc, odd, OdsH, Oga, ohgt, olf413, opa, Optix, Or10a, Orct2, osa, Osi24, OstDelta, osy,
otp, Oxp, p24-1, P58IPK, P5cr-2, pad, Pak, Pak3, pan, parvin, Pat1, pb, pdm2, PDZ-GEF, peb, pes, Pex5, Pfas, Pgant5, Pgant6, PGAP2, ph-d, ph-p, Piezo, Pif1,
Pif1A, Pif1B, PIG-L, PIG-U, pins, pk, pkaap, Pkc98E, Plap, Plc21C, pll, Pmm2, Pmvk, png, pnr, pnt, PNUTS, pod1, PolA1, Polr3B, polybromo, Poxm, Poxn, Pp1alpha-96A, Pp2A-29B,
PpD3, Pph13, PpN58A, PPO2, prd, Prim2, ProRS-m, pros, Prosalpha4, Prosalpha6, Prosbeta2R2, Psc, psidin, Ptpa, Ptpmeg2, Ptth, Ptx1, puc, puf, pug, pum, Pxt, qkr54B, qless, r2d2,
Rab14, Rab18, Rab30, Rab5, Rab7, RabGGTa, RabX6, Rack1, Raf, RagA-B, Rala, RapGAP1, Ras85D, RASSF8, rau, Rb97D, Rcd-1, rdx, Rel, Reph, repo, Reps, retm, retn, RfC38,
Rga, Rh5, rho-6, RhoGAP93B, rib, RIOK2, Rlb1, Rm62, rn, RNF220, RnpS1, ro, Roc2, Rox8, RpL13, RpL13A, RpL24-like, RpL29, RpL32, RpL35, RpL7-like, Rpn13R, Rpn2, Rpn5, Rpn7,
Rpp20, RpS13, RpS21, RpS25, RpS28a, RpS3A, RpS4, RpS7, Rpt1, RSG7, RtcB, Rtel1, Rtnl1, Rubicon, rumi, run, Rx, S, sac, salm, SamDC, sas, Sas-4, sba, SCCRO,
SCCRO4, scny, SCOT, Scr, sd, Sec23, Sec61alpha, Secp43, sens-2, Septin2, Ser, SERCA, sesB, Set, SF1, SF2, Sf3b1, Sf3b2, Sf3b5, Sfp60F, Sgf29, sgll, shop, shot, Sik3,
sip3, Sirt1, Six4, siz, Skel, Slbp, sle, slgA, SLIRP2, slmb, slmo, slou, slp1, slp2, Slu7, SMC2, SmE, smo, Smug, Smyd5, SmydA-8, SmydA-9, sn, Snapin, SNF4Agamma,
snu, Snup, Snx27, so, sob, Son, Sox102F, Sox21b, SoxN, Sp1, spas, Spase22-23, Spec2, spen, spg, spi, spn-B, SppL, Spps, Spt3, Spt7, sqd, sqz, sr, sra,
srp, Srp14, Srp72, ss, Ssadh, Ssdp, ssh, Stat92E, stc, Ste:CG33240, Ste:CG33241, Ste:CG33244, Ste:CG33246, stg, Stt3B, STUB1, Su(dx), Su(z)2, subdued, Sumo, sunn, sut4, svp, Sym, Syp,
Syx1A, T48, tacc, Taf1, Taf10, Taf10b, TAF1B, Taf7, Tailor, tal-1A, tal-2A, tal-3A, tal-AA, tara, Tdrd3, Teh3, tey, TfAP-2, Tfb1, TfIIA-L, TfIIS, Tgi, TH1, tHMG1, tin,
tll, Tm1, Tmem63, tn, Tnks, Tnpo-SR, toe, tok, Top3alpha, toy, Tpi, Tpr2, trh, Trp1, Trx2, Trxr1, Tsf2, tsh, tsl, Tsp96F, Tspo, tsr, ttk, TTLL4B, ttm2,
tup, tutl, twi, twin, tws, Ufm1, Unc-115a, unc-4, Unc-76, Unc50, unk, uno, unpg, upd1, Usp12-46, vg, Vha100-2, VhaPPA1-1, vimar, Vlet, vls, vnd, Vps13D, Vps33B, Vps39,
Vps45, vri, Vsx1, Vsx2, vvl, wapl, wdb, wde, Wdr33, whd, wkd, wts, x16, Xe7, XNP, Xrp1, Ythdf, zf30C, zfh1, Zip48C, Zip89B
